NPLOC4
Organism: Homo sapiens
Identifier: Q8TAT6
Protein name: Nuclear protein localization protein 4 homolog

Regulation collected from pathway and interaction resources:
- VCP (Transitional endoplasmic reticulum ATPase) activates NPLOC4 [BioGRID, HINT, IntAct, SIGNOR; PMID 31623962, 34262183, 18775313, 20414249, 21645854, 23293021, 26471729, 27762274, 27913212, 33961781, 35271311, 32814053, 20442859]
- AR (Androgen receptor) regulates transcription of NPLOC4 [HTRIdb; PMID 20610535]
- STAT6 (Signal transducer and activator of transcription 6) regulates transcription of NPLOC4 [PAZAR; PMID 21828071]
- Binding partners, no direction known: UBC [BioGRID, HINT, Lit-BM-17, SPIKE; PMID 12644454, 28525741, 17070805, 25752573, 28190767, 34642328, 35271311, 17550899]

Intercellular roles and location: intracellular